1,2,4-trichlorobenzene,NADH:oxygen oxidoreductase (1,2-hydroxylating)
KEGG reaction R06831

Equation
1,2,4-Trichlorobenzene + NADH + H+ + Oxygen <=> 3,4,6-Trichloro-cis-1,2-dihydroxycyclohexa-3,5-diene + NAD+

Compounds
NAD+ (C00003, C21H28N7O14P2)
NADH (C00004, C21H29N7O14P2)
Oxygen (C00007, O2)
H+ (C00080, H)
1,2,4-Trichlorobenzene (C06594, C6H3Cl3)
3,4,6-Trichloro-cis-1,2-dihydroxycyclohexa-3,5-diene (C12832, C6H5Cl3O2)

Substrate-product pairs
NAD+ / NADH (RC00001)
1,2,4-Trichlorobenzene / 3,4,6-Trichloro-cis-1,2-dihydroxycyclohexa-3,5-diene (RC00267)

Pathways
Chlorocyclohexane and chlorobenzene degradation (map00361)
Metabolic pathways (map01100)
Microbial metabolism in diverse environments (map01120)
Degradation of aromatic compounds (map01220)

Enzymes
chlorobenzene dioxygenase (EC 1.14.12.26)

Orthologs
benzene/toluene/chlorobenzene dioxygenase subunit alpha (todC1, bedC1, K03268)
benzene/toluene/chlorobenzene dioxygenase subunit beta (todC2, bedC2, K16268)
benzene/toluene/chlorobenzene dioxygenase ferredoxin component (todB, tcbAc, K18089)
benzene/toluene/chlorobenzene dioxygenase ferredoxin reductase component (todA, tcbAd, K18090)

Comment
chlorobenzene dioxygenase, tcbA
